# The Uncharacterized Bacterial Protein-10 (UBP10) Family (TC 9.B.262)

Transporter Classification Database family. Class 9: Incompletely Characterized Transport Systems; subclass 9.B: Putative transport proteins.

The Uncharacterized Bacterial Protein-10 (UBP10) Family

This family consists of protein of about 150 aas with 5 TMSs. Variations in size and topology have been observed. Known members come from uncharacterized bacteria.